fructose-6-phosphate
organism not stated, Comparative Toxicogenomics Database, MeSH C027618

Interactions in context:
- GNPDA1 protein results in increased chemical synthesis of fructose-6-phosphate (PMID 12616532)
